Caption: Figure 2. CD40 ligation regulates IL-21-induced differentiation of B cells into either plasma cells or granzyme B-secreting cells. Partial CD4+ T-cell activation. In the early phase of an immune response (0–3 d), a broad spectrum of low-affinity and partly self-reactive CD4+ T cells are present in a pre-activated state and secrete interleukin-21 (IL-21) but do not express CD40L. In this setting, B cells that are activated by specific B-cell receptor (BCR) crosslinking differentiate into granzyme B (GrB)-secreting B cells, owing to CD4+ T cell-derived IL-21 in the absence of CD40 ligation (right). Full CD4+ T-cell activation. In a later phase (> 5 d), upon additional co-stimulation by professional antigen-presenting cells (APCs) in the draining lymph nodes, antigen-specific T cells arrive at the site of inflammation in a fully activated state. Such CD4+ T cells express both IL-21 and CD40 ligand, supporting the differentiation of activated B cells into plasma cells (left).
Paper: Why do human B cells secrete granzyme B? Insights into a novel B-cell differentiation pathway. Magdalena Hagn, et al. Oncoimmunology. 2012 Nov 1;1(8):1368-1375. PMC3518509, F2
Pathway figure: Why do human B cells secrete granzyme B? Insights into a novel B-cell differentiation pathway
